Organism: Arabidopsis thaliana

Receptors in cell-cell communication lists:
PSKR1 (Phytosulfokine receptor 1): listed by PlantPhoneDB; from STRING
RPK2 (LRR receptor-like serine/threonine-protein kinase RPK2): listed by PlantPhoneDB; from STRING
XCP1 (Cysteine protease XCP1): listed by PlantPhoneDB; from plant.MAP
XCP2 (Cysteine protease XCP2): listed by PlantPhoneDB; from plant.MAP

Ligand: SBTI1.1
Protein name: Subtilisin-like protease SBT1.1